NPHS1 (nephrosis 1, congenital, Finnish type (nephrin))
Signalling relations curated in SPIKE. Organism: Homo sapiens.

Interacts with: NCK1 (Y2H) [PMID 16525419, 17145710]; FYN (IP) [PMID 16713569]; NCK2 (Y2H) [PMID 17145710]; NUDT21 (IP) [PMID 16713569]